ALG3, Dol-P-Man:Man(5)GlcNAc(2)-PP-Dol alpha-1,3-mannosyltransferase (Arabidopsis thaliana)
============================================================

Lipid-related gene in the LIPID MAPS Proteome Database (LMP010162). Gene ID 819388. UniProt O82244.

Synonyms: Arabidopsis thaliana asparagine-linked glycosylation 3; asparagine-linked glycosylation 3; AtALG3; F17A22.15
Alternate names: Dol-P-Man:Man(5)GlcNAc(2)-PP-Dol alpha-1,3-mannosyltransferase
EC Number: 2.4.1.258
Catalytic Activity: Dolichyl beta-D-mannosyl phosphate + D-Man- alpha-(1->2)-D-Man-alpha-(1->2)-D-Man-alpha-(1->3)-(D-Man-alpha- (1->6))-D-Man-beta-(1->4)-D-GlcNAc-beta-(1->4)-D-GlcNAc- diphosphodolichol = D-Man-alpha-(1->2)-D-Man-alpha-(1->2)-D-Man- alpha-(1->3)-(D-Man-alpha-(1->3)-D-Man-alpha-(1->6))-D-Man-beta- (1->4)-D-GlcNAc-beta-(1->4)-D-GlcNAc-diphosphodolichol + dolichyl phosphate. {ECO:0000269 PubMed:18567790}.
Disruption Phenotype: No obvious phenotype under normal and high temperature or salt/osmotic stress conditions. {ECO:0000269 PubMed:20356820}.
Function: Required for N-linked oligosaccharide assembly. Adds the sixth mannose residue in an alpha-1,3 linkage onto the dolichol- PP-oligosaccharide precursor dolichol-PP-Man(5)GlcNAc(2). {ECO:0000269 PubMed:18567790, ECO:0000269 PubMed:20356820}.
Pathway: Protein modification; protein glycosylation.
Similarity: Belongs to the glycosyltransferase 58 family. {ECO:0000305}.
Subcellular Location: Endoplasmic reticulum membrane {ECO:0000269 PubMed:18567790, ECO:0000269 PubMed:20356820}; Multi- pass membrane protein {ECO:0000269 PubMed:18567790, ECO:0000269 PubMed:20356820}.
KEGG pathways: Metabolic pathways; N-Glycan biosynthesis
GO function: alpha-1,3-mannosyltransferase activity (IDA); dol-P-Man:Man(5)GlcNAc(2)-PP-Dol alpha-1,3-mannosyltransferase activity (IEA)
GO process: mannosylation (IDA); protein glycosylation (IMP)
GO component: endoplasmic reticulum (IDA); integral component of membrane (IEA)
Domains: Glycosyltransferase, ALG3